PDH1 (SGD:S000006206)
Organism: Saccharomyces cerevisiae S288C
Type: Gene Ontology causal activity model

Annotated activities:
- PDH1 acts in propionate metabolic process [PMID 11179416]
- PDH1 has no recorded molecular function [GO_REF:0000015]
Other statements:
- PDH1 (located in cytoplasm) [PMID 14562095]
- PDH1 (located in mitochondrial outer membrane) [PMID 16407407]
- PDH1 (located in mitochondrion) [PMID 14576278]